LysR regulon
Proteus mirabilis HI4320, RegPrecise 3

Biological process: Lysine biosynthesis
Effector: LL-2,6-Diaminopimelate
Regulator family: LysR
Regulator locus tag: PMI0346
Regulog: LysR - Enterobacteriales
Regulator type: Transcription factor
Size: 2 genes in 2 operons
Method: comparative genomics reconstruction; positions are relative to the first gene's start codon

Regulated operons:
- lysA. Site: TATATCACAAGTGAATAG at -98 (score 4.8). Genes: lysA (PMI0347): Diaminopimelate decarboxylase (EC 4.1.1.20).
- lysR. Site: CTATTCACTTGTGATATA at -29 (score 4.8). Genes: lysR (PMI0346): Transcriptional activator protein LysR.
